Quizartinib, a selective FLT3 inhibitor, maintains antileukemic activity in preclinical models of RAS-mediated midostaurin-resistant acute myeloid leukemia cells
Quizartinib, a selective FLT3 inhibitor, maintains antileukemic activity in preclinical models of RAS-mediated midostaurin-resistant acute myeloid leukemia cells. Tomoya Aikawa, et al. Oncotarget. 2020 Mar 17;11(11):943-955. PMC7082118, F5

(A) The FLT3-ITD mutation constitutively activates FLT3 signaling, independent of FLT3 ligand. FLT3 signals through the PI3 kinase/AKT pathway, the MEK/ERK pathway, and through STAT5, both from the membrane and as an immature form from the endoplasmic reticulum. (B) When cells with RAS mutations associated with midostaurin resistance make up part of the cell population, upregulation of the MEK/ERK and PI3 kinase/AKT pathways occurs, along with increased cell survival and proliferation.
